Pathway figure: Reactive Carbonyl Species Scavenger: Epigallocatechin-3-Gallate
Paper: Reactive Carbonyl Species Scavenger: Epigallocatechin-3-Gallate. Haiying Luo, et al. Foods. 2024 Apr;13(7):992. PMC11012208, F4

Caption: The main adduct of EGCG with MDA, MGO, ACR, and HNE, the main absorption metabolic pathway of the adduct in vivo.
